Text mining of the figure suggests these Homo sapiens genes: TYRO3, AXL, MERTK, AKT2, PIK3CB, PPP2R1B, JAK1, JAK2, JAK3, STAT1, STAT2, STAT3, STAT4, STAT6, SOCS1, SOCS3, IFNB1, CLEC2D, ITGAV, IFNAR1, IFNAR2, RAC1

Caption: Viral attachment receptors. (A) Heat maps showing differentially expressed genes encoding viral attachment receptors and their downstream signaling molecules. The intensity of the color indicates the degree of expression level. Range of the logFC is presented in the scale. Gene expression was considered as significant only when the LogFC was beyond ± 1.2, average logCPM (count per million) was > 3, and p-value was < 0.01. An edgeR package was used for statistical analysis of differentially expressed gene. The unshrunk.logFC and false discovery rate (FDR) values for each genes are presented in . (B) Attachment of flaviviruses to entry receptors evoke various pathways like endocytosis, changes in cell cytoskeleton via integrins/Rac-1-myosin2, cell survival signaling via PI3K-AKT (TIM and TAM receptors), suppression of immune response via JAK-STAT and activation of SOCS-1/3 (mediated through TAM receptors), which help for viral infectivity. Expression of IFNAR1, IFNAR2 and integrin αv did not altered in our study (yellow squares present no significant deregulation). None of the member of TIM family was detected (black dash indicates no detection of gene in our study). Expression of MERTK and AXL (TAM) were upregulated significantly by rDIII-TBEV and rDIII-WNV, respectively (green arrows indicate significant upregulation). Activation of TAM typically induces PI3K-AKT pathway. Note that, expression molecules in JAK-STAT signaling pathway (e.g. JAK3 and STAT4) were upregulated instead of genes in PI3K-AKT signaling (expression of AKT2, PIP5K1C, PIK3CB and PPP2R1B unchanged by rDIII-TBEV and downregulated by rDIII-WNV). Red arrows indicate downregulation of genes involved in given pathway. Activation of JAK-STAT promotes expression of SOCS1 and 3 (beneficial for the virus entry and replication). Both SOCS1 and SOCS3 genes were also upregulated by rDIII of TBEV or WNV.
Paper: Signaling events evoked by domain III of envelop glycoprotein of tick-borne encephalitis virus and West Nile virus in human brain microvascular endothelial cells. Katarína Bhide, et al. Sci Rep. 2022;12:8863. PMC9133079, F3
Pathway figure: Signaling events evoked by domain III of envelop glycoprotein of tick-borne encephalitis virus and West Nile virus in human brain microvascular endothelial cells
